A lipid-related gene of Mus musculus (LIPID MAPS Proteome Database).

Function: Suppresses the growth of cancer cells. May be involved in sphingolipid synthesis (By similarity). {ECO:0000250}.
Similarity: Contains 1 homeobox DNA-binding domain. {ECO:0000255 PROSITE-ProRule:PRU00108}.
Similarity: Contains 1 TLC (TRAM/LAG1/CLN8) domain. {ECO:0000255 PROSITE-ProRule:PRU00205}.
Subcellular Location: Nucleus membrane {ECO:0000255 PROSITE- ProRule:PRU00108}; Multi-pass membrane protein {ECO:0000305}. Endoplasmic reticulum membrane {ECO:0000269 PubMed:15823095}; Multi-pass membrane protein {ECO:0000269 PubMed:15823095}.
Subunit: Interacts with ATP6V0C, ASGR1, ASGR2 and SLC22A1/OCT1. {ECO:0000250}.
Tissue Specificity: Broadly expressed, with highest levels in liver and kidney. {ECO:0000269 PubMed:15823095}.
BioCyc pathways: ceramide biosynthesis
GO function: DNA binding (IEA); sphingosine N-acyltransferase activity (IDA)
GO process: ceramide biosynthetic process (IDA); sphingolipid biosynthetic process (IDA)
GO component: endoplasmic reticulum (IEA); integral component of membrane (IEA); nuclear membrane (IEA)
Domains: Homeobox domain; Homeodomain-like; Longevity assurance, LAG1/LAC1; TRAM/LAG1/CLN8 homology domain

Name of this entry: Cers2, ceramide synthase 2 (Mus musculus).